1 reaction in ModelSEED biochemistry, ordered through shared intermediates.

1. rxn25039 | trans-alpha-bergamotene synthase | Farnesyldiphosphate => PPi + (-)-exo-alpha-bergamotene | EC 4.2.3.81

The MetaCyc pathway above is bergamotene biosynthesis I.
Classes: Bergamotene Biosynthesis; Sesquiterpenoid Biosynthesis; Terpenoid Biosynthesis; Secondary Metabolite Biosynthesis
Contained in: santalene biosynthesis II